adrenocortical carcinoma
Homo sapiens, PhosphoSitePlus disease-associated sites

Proteins with increased modification (2):
- MTOR (mechanistic target of rapamycin kinase): S2448-p increased (mTor signaling is activated in ACT (childhood adrenocortical tumors); S2448 phosphorylation is expressed during mitosis); PMID 20484036
- RPS6 (ribosomal protein S6): S244-p increased (mTor signaling is activated in ACT (childhood adrenocortical tumors); S2448 phosphorylation is expressed during mitosis); S240-p increased (mTor signaling is activated in ACT (childhood adrenocortical tumors); S2448 phosphorylation is expressed during mitosis); PMID 20484036
